Source: MetaCyc pathway diagram

Processes:
1. acetyl-CoA + N-methyl-Δ1-pyrrolinium cation => 1-methylpyrrolidine-2-acetyl-CoA
2. 1-methylpyrrolidine-2-acetyl-CoA + acetyl-CoA => 4-(1-methyl-2-pyrrolidinyl)-3-oxobutanoyl-CoA + coenzyme A
3. 4-(1-methyl-2-pyrrolidinyl)-3-oxobutanoyl-CoA => coenzyme A + 4-(1-methyl-2-pyrrolidinyl)-3-oxobutanoate methyl ester
4. N-methyl-Δ1-pyrrolinium cation + H+ + acetonedicarboxylate => 4-(1-methyl-2-pyrrolidinyl)-3-oxobutanoate + CO2
5. a methylated methyl donor + 4-(1-methyl-2-pyrrolidinyl)-3-oxobutanoate + H+ => a demethylated methyl donor + 4-(1-methyl-2-pyrrolidinyl)-3-oxobutanoate methyl ester
6. 4-(1-methyl-2-pyrrolidinyl)-3-oxobutanoate methyl ester => 4-(1-methyl-5-hydroxy-2-pyrrolidinyl)-3-oxobutanoate methyl ester
7. 4-(1-methyl-5-hydroxy-2-pyrrolidinyl)-3-oxobutanoate methyl ester => methyl ecgonone + H+ + H2O
8. NADPH + 2 H+ + methyl ecgonone => ecgonine methyl ester + NADP+
9. ecgonine methyl ester + benzoyl-CoA => cocaine + coenzyme A

Pathway name: cocaine biosynthesis

Identifier: PWY-5843
